Automatic matches of the figure's words to Homo sapiens gene names (unchecked): YKT6

Caption: Upregulation of genes in the SNARE interactions in vesicular transport pathway during treatment with compound 9029936. KEGG analysis indicated that a total of 20 genes involved in the SNARE interactions in vesicular transport pathway, indicated in red in the map, were significantly upregulated in C. albicans cells treated with 5 μM compound 9029936 versus untreated control cultures.
Paper: Global Transcriptomic Analysis of the Candida albicans Response to Treatment with a Novel Inhibitor of Filamentation. Jesus A. Romo, et al. mSphere. 2019 Sep-Oct;4(5):e00620-19. PMC6739497, F5
Pathway figure: Upregulation of genes in the SNARE interactions in vesicular transport pathway during treatment with compound 9029936
